Biosynthesis of varicidin A in Talaromyces variabilis

Organism: Talaromyces variabilis (NCBI taxon 28576)
Biosynthetic class: PKS; NRPS, Type I
Locus: MK376933.1, positions 1-25713. Evidence linking the locus to the compound: Heterologous expression; Enzymatic assays
Annotation: completeness unknown, quality questionable.

Compounds
- varicidin A: SMILES CC[C@H](C)[C@H]1C(=O)C(=C(O)[C@@H]2[C@H]3CCCC[C@H]3C=C[C@H]2C(=O)O)C(=O)N1C; bioactivity: antifungal; database ids npatlas:NPA032902

Genes, in cluster order
- pvhE (AZZ09610.1; 539 aa, - strand): PvhE. predicted role: biosynthetic, additional; domains p450
- pvhD (AZZ09611.1; 360 aa, - strand): PvhD. predicted role: biosynthetic, additional
- pvhC (AZZ09612.1; 358 aa, - strand): PvhC. predicted role: biosynthetic, additional; domain order PKS_ER
- pvhB (AZZ09615.1; 371 aa, - strand): PvhB
- pvhA (AZZ09613.1; 4023 aa, + strand): PvhA. predicted role: biosynthetic; domain order PKS_KS(Iterative-KS) - PKS_AT - PKS_DH - cMT - PKS_KR - PKS_PP - Condensation_LCL - AMP-binding - PCP - TD
- mfs (AZZ09609.1; 547 aa, - strand): major facilitator superfamily ORF1. predicted role: transport
- TF (AZZ09614.1; 513 aa, + strand): transcription factor ORF2

Assembly line
Module Unk01 on pvhA (NRPS type1): adenylation selecting isoleucine [Structure-based inference [PMID 30609896]]

References: PMID 30609896, doi:10.1021/jacs.8b12010